# Duplication or mutation-activated FLT3 to RAS-ERK signaling pathway
KEGG network element N00004, Homo sapiens
Type: Variant

Definition
FLT3* -> GRB2 -> SOS -> RAS -> RAF -> MEK -> ERK

Steps
1) FLT3* activates GRB2.
2) GRB2 activates SOS (SOS1, SOS2).
3) SOS activates RAS (HRAS, KRAS, NRAS).
4) RAS activates RAF (ARAF, BRAF, RAF1).
5) RAF activates MEK (MAP2K1, MAP2K2).
6) MEK activates ERK (MAPK1, MAPK3).

Variants
* 2322v2 (FLT3*)  FLT3 internal tandem duplication (ITD)
* 2322v1 (FLT3*)  FLT3 kinase domain mutation

Genes
* FLT3; fms related tyrosine kinase 3 (GeneID 2322)
* GRB2; growth factor receptor bound protein 2 (GeneID 2885)
* SOS1; SOS Ras/Rac guanine nucleotide exchange factor 1 (GeneID 6654)
* SOS2; SOS Ras/Rho guanine nucleotide exchange factor 2 (GeneID 6655)
* HRAS; HRas proto-oncogene, GTPase (GeneID 3265)
* KRAS; KRAS proto-oncogene, GTPase (GeneID 3845)
* NRAS; NRAS proto-oncogene, GTPase (GeneID 4893)
* ARAF; A-Raf proto-oncogene, serine/threonine kinase (GeneID 369)
* BRAF; B-Raf proto-oncogene, serine/threonine kinase (GeneID 673)
* RAF1; Raf-1 proto-oncogene, serine/threonine kinase (GeneID 5894)
* MAP2K1; mitogen-activated protein kinase kinase 1 (GeneID 5604)
* MAP2K2; mitogen-activated protein kinase kinase 2 (GeneID 5605)
* MAPK1; mitogen-activated protein kinase 1 (GeneID 5594)
* MAPK3; mitogen-activated protein kinase 3 (GeneID 5595)

Network maps
* Acute myeloid leukemia (nt06275)
* ERK signaling (cancer) (nt06210)

Pathways
* Acute myeloid leukemia (hsa05221)

Diseases
* Acute myeloid leukemia (H00003)

References
* Stirewalt DL and Radich JP. The role of FLT3 in haematopoietic malignancies. Nat Rev Cancer 3:650-65 (2003) doi:10.1038/nrc1169
* Doepfner KT et al. Targeting receptor tyrosine kinase signaling in acute myeloid leukemia. Crit Rev Oncol Hematol 63:215-30 (2007) doi:10.1016/j.critrevonc.2007.05.005
* Steffen B et al. The molecular pathogenesis of acute myeloid leukemia. Crit Rev Oncol Hematol 56:195-221 (2005) doi:10.1016/j.critrevonc.2004.10.012
* Stirewalt DL et al. Molecular targets in acute myelogenous leukemia. Blood Rev 17:15-23 (2003) doi:10.1016/S0268-960X(02)00057-7
